5-phospho-alpha-D-ribose 1-diphosphate biosynthesis in Halobacterium salinarum (strain ATCC 29341 / DSM 671 / R1)

Class: Metabolic intermediate biosynthesis

Sub-pathway: 5-phospho-alpha-D-ribose 1-diphosphate from D-ribose 5-phosphate (route I)
Step 1 of 1: Ribose-phosphate pyrophosphokinase, gene prs (OE_4085R), UniProt B0R7B4, EC 2.7.6.1
  D-ribose 5-phosphate + ATP = 5-phospho-alpha-D-ribose 1-diphosphate + AMP + H(+) [RHEA:15609]
  Cofactors: Mg(2+)
  Location: Cytoplasm
  Function: Involved in the biosynthesis of the central metabolite phospho-alpha-D-ribosyl-1-pyrophosphate (PRPP) via the transfer of pyrophosphoryl group from ATP to 1-hydroxyl of ribose-5-phosphate (Rib-5-P).
  Evidence for the pathway: by sequence model
